MNXR167275: reaction in the MetaNetX namespace

Reaction: hexadecanoyl-CoA + 1-(9Z-octadecenoyl)-sn-glycero-3-phosphate = 1-(9Z)-octadecenoyl-2-hexadecanoyl-sn-glycero-3-phosphate + CoA
Mass and charge balanced.

The same reaction in each source database:
- Rhea 37143: 1-(9Z-octadecenoyl)-sn-glycero-3-phosphate + hexadecanoyl-CoA = 1-(9Z)-octadecenoyl-2-hexadecanoyl-sn-glycero-3-phosphate + CoA
